AIP1 (SGD:S000004698)
GO-CAM causal activity model. Organism: Saccharomyces cerevisiae S288C.

Annotated activities:
- AIP1 acts in negative regulation of cytokinesis [PMID 25371407]
- AIP1 acts in barbed-end actin filament capping [PMID 23333351]
- AIP1 acts in actin filament depolymerization [PMID 10366597]
Other statements:
- AIP1 (located in actin cortical patch) [PMID 10366597]
- AIP1 (located in actin filament) [PMID 23333351]
- AIP1 (located in cytoplasm) [PMID 11914276]
- AIP1 (located in mating projection tip) [PMID 19053807]
- AIP1 (located in nucleus) [PMID 11914276]